Targets of HIR3
Saccharomyces cerevisiae S288C, Saccharomyces Genome Database

Regulator gene: YJR140C, Hir3p

Activated targets (4):
- GPG1 (YGL121C), Gpg1p
- XBP1 (YIL101C), Xbp1p
- NCA3 (YJL116C), SUN family protein NCA3
- GAC1 (YOR178C), protein phosphatase regulator GAC1
